Nacubactam (USAN)
KEGG drug D11329

Properties:
- Formula: C9H16N4O7S
- Exact mass: 324.0740
- Mol weight: 324.31

Efficacy:
- Antibacterial, beta-Lactamase inhibitor

Targets:
- beta-lactamases

Class:
- Antibacterial
- DG01479  beta-Lactamase inhibitor

Classification:
- Drug groups > Antibacterial > DG01479  beta-Lactamase inhibitor

Cross-references:
- CAS: 1452458-86-4
- PubChem: 384585307
